Organism: Burkholderia mallei (strain ATCC 23344)

Sub-pathway: D-ribose 5-phosphate from D-ribulose 5-phosphate (non-oxidative stage)
Step 1 of 1: Ribose-5-phosphate isomerase A, gene rpiA (BMA1260), UniProt Q62K38, EC 5.3.1.6
  aldehydo-D-ribose 5-phosphate = D-ribulose 5-phosphate [RHEA:14657]
  Function: Catalyzes the reversible conversion of ribose-5-phosphate to ribulose 5-phosphate.
  Evidence for the pathway: by sequence model

Sub-pathway: D-glyceraldehyde 3-phosphate and beta-D-fructose 6-phosphate from D-ribose 5-phosphate and D-xylulose 5-phosphate (non-oxidative stage)
Step 2 of 3: Transaldolase, gene tal (BMA1940), UniProt Q62ID7, EC 2.2.1.2
  D-sedoheptulose 7-phosphate + D-glyceraldehyde 3-phosphate = D-erythrose 4-phosphate + beta-D-fructose 6-phosphate [RHEA:17053]
  Location: Cytoplasm
  Function: Transaldolase involved in the non-oxidative phase in the pentose phosphate pathway. Catalyzes the reversible conversion of sedoheptulose-7-phosphate and D-glyceraldehyde 3-phosphate into erythrose-4-phosphate and beta-D-fructose 6-phosphate. Transaldolase is important for the balance of metabolites in the pentose-phosphate pathway.
  Evidence for the pathway: by sequence model

Pathway: pentose phosphate pathway (carbohydrate degradation) in Burkholderia mallei (strain ATCC 23344).
